Oxytetracycline biosynthetic gene cluster (DoBISCUIT)

Organism: Streptomyces rimosus; strain ATCC 10970 (=NBRC 12907)

Genes, in cluster order
- oxyTA1 otrR (Oxtet_00010, DQ143963 134-625, +): MarR family transcriptional repressor. 4.1 transcriptional regulator
- oxyA otcY1-1 (Oxtet_00020, DQ143963 770-2047, +): polyketide synthase beta-ketoacyl synthase subunit. type II PKS; 1.1 PKS
  note: ketosynthase; similar to OtcY1 of GenBank Accession Number CAA80985
  domain order (lower case is inactive): KS
  PMID 16597959: Engineered biosynthesis of a novel amidated polyketide, using the malonamyl-specific initiation module from the oxytetracycline polyketide synthase. (Appl Environ Microbiol. , 2006) Curator's comment: oxytetracycline gene clusterのシークエンス、配列解析。 resistance genes otrAとotrBの間に全21genesを同定。 わかりやすくするため、gene namesがotc → oxyに変更され、振り直されている。 oxyA (otcY1-1): Ketosynthase tetracyclines生合成はユニークなmalonamate starter unitでprimeされる。 amidated polykeidesの生合成にはoxy minimal PKS + oxyDで必要十分であることを異種性発現で確認。 OxyDはmalonyl-CoA or malonyl-ACPをamidateしてmalonamyl-CoA or malonamyl-ACPを得て、それから鎖伸長のためのoxy KS-CLFをprimeすると考えられている。
- oxyB otcY1-2 (Oxtet_00030, DQ143963 2044-3312, +): polyketide synthase chain length factor subunit. type II PKS; 1.1 PKS
  note: chain length factor/ketosynthase B; similar to OtcY2 of GenBank Accession Number AAA03333
  domain order (lower case is inactive): CLF
  PMID 16597959: Engineered biosynthesis of a novel amidated polyketide, using the malonamyl-specific initiation module from the oxytetracycline polyketide synthase. (Appl Environ Microbiol. , 2006) Curator's comment: oxytetracycline gene clusterのシークエンス、配列解析。 resistance genes otrAとotrBの間に全21genesを同定。 わかりやすくするため、gene namesがotc → oxyに変更され、振り直されている。 oxyB (otcY1-2): Chain length factor tetracyclines生合成はユニークなmalonamate starter unitでprimeされる。 amidated polykeidesの生合成にはoxy minimal PKS + oxyDで必要十分であることを異種性発現で確認。 OxyDはmalonyl-CoA or malonyl-ACPをamidateしてmalonamyl-CoA or malonamyl-ACPを得て、それから鎖伸長のためのoxy KS-CLFをprimeすると考えられている。
- oxyC otcY1-3 (Oxtet_00040, DQ143963 3388-3675, +): polyketide synthase acyl carrier protein subunit. type II PKS; 1.1 PKS
  note: acyl carrier protein; similar to OtcY3 of GenBank Accession Number AAA03334
  domain order (lower case is inactive): ACP
  PMID 16597959: Engineered biosynthesis of a novel amidated polyketide, using the malonamyl-specific initiation module from the oxytetracycline polyketide synthase. (Appl Environ Microbiol. , 2006) Curator's comment: oxytetracycline gene clusterのシークエンス、配列解析。 resistance genes otrAとotrBの間に全21genesを同定。 わかりやすくするため、gene namesがotc → oxyに変更され、振り直されている。 oxyC (otcY1-3): Acyl carrier protein tetracyclines生合成はユニークなmalonamate starter unitでprimeされる。 amidated polykeidesの生合成にはoxy minimal PKS + oxyDで必要十分であることを異種性発現で確認。 OxyDはmalonyl-CoA or malonyl-ACPをamidateしてmalonamyl-CoA or malonamyl-ACPを得て、それから鎖伸長のためのoxy KS-CLFをprimeすると考えられている。
- oxyD otcY1-4 (Oxtet_00050, DQ143963 3686-5524, +): amide synthetase. 2.2 modification addition of starter unit
  note: amidotransferase involved in malonamyl starter unit biosynthesis
  PMID 16597959: Engineered biosynthesis of a novel amidated polyketide, using the malonamyl-specific initiation module from the oxytetracycline polyketide synthase. (Appl Environ Microbiol. , 2006) PMID 17125237: Heterologous biosynthesis of amidated polyketides with novel cyclization regioselectivity from oxytetracycline polyketide synthase. (J Nat Prod. , 2006) PMID 17631493: Investigation of early tailoring reactions in the oxytetracycline biosynthetic pathway. (J Biol Chem. , 2007) PMID 21622525: Genetic characterization of enzymes involved in the priming steps of oxytetracycline biosynthesis in Streptomyces rimosus. (Microbiology. , 2011) Curator's comment: [PMID:16597959](2006) oxytetracycline gene clusterのシークエンス、配列解析。 resistance genes otrAとotrBの間に全21genesを同定。 わかりやすくするため、gene namesがotc → oxyに変更され、振り直されている。 oxyD (otcY1-4): Asparagine synthetase tetracyclines生合成はユニークなmalonamate starter unitでprimeされる。 amidated polykeidesの生合成にはoxy minimal PKS + oxyDで必要十分であることを異種性発現で確認。 OxyDはmalonyl-CoA or malonyl-ACPをamidateしてmalonamyl-CoA or malonamyl-ACPを得て、それから鎖伸長のためのoxy KS-CLFをprimeすると考えられている。 --- [PMID:17125237](2006) minimal oxytetracycline PKSとamidotransferase OxyDをS. coelicolor strain CH999で異種性発現し、産物解析。これらの構造から、amide starter unitの存在がpolyketide骨格の環化位置選択性と反応性への重大な影響を持つと示唆される。 --- [PMID:17631493](2007) 環化におけるstarterの影響を見るため、plasmidを構築してCH999で異種性発現、産物解析。oxyDが含まれないと4環化合物は検出されないので、OxyDによって設置される末端amide unitは最後の環化ステップのために重要である。 --- [PMID:21622525](2011) malonamate-primed oxytetracycline (OTC
- oxyE otcY1-5 (Oxtet_00060, DQ143963 5521-6777, +): C-4 hydroxylase. ancillary; 3.1 modification hydroxylation
  note: putative oxygenase
  PMID 16597959: Engineered biosynthesis of a novel amidated polyketide, using the malonamyl-specific initiation module from the oxytetracycline polyketide synthase. (Appl Environ Microbiol. , 2006) PMID 18422316: Identifying the minimal enzymes required for anhydrotetracycline biosynthesis. (J Am Chem Soc. , 2008) PMID 19472250: Identification of OxyE as an ancillary oxygenase during tetracycline biosynthesis. (Chembiochem. , 2009) Curator's comment: [PMID:16597959](2006) oxytetracycline gene clusterのシークエンス、配列解析。 resistance genes otrAとotrBの間に全21genesを同定。 わかりやすくするため、gene namesがotc → oxyに変更され、振り直されている。 oxyE (otcY1-5): Oxygenase OxyE, OxyL, OxyG, and OxyS (OtcC)はそれぞれMtmOI, MtmOII, MtmOIII, and MtmOIVにとても似ているので、oxy and mtm gene clustersは進化的に近く関係する。 OxyEはFAD-dependent monooxygenaseであり、5a,11a-dehydrotetracycline → 5a,11a-dehydrooxytetracycline へのC-5 oxidationを触媒すると推定的に割り当てられている。 機能的実験はなし。 --- [PMID:18422316](2008) 完全に機能的なring Aを含む最初の中間体anhydrotetracycline (ATC)の生合成に必要な最小酵素セットの同定と再構築。 中間体6-methylpretetramid → ATC の変換にoxygenase候補OxyG, OxyE, or OxyRがあってもなくても、その産物特性と収量に影響なし。 --- [PMID:19472250](2009) oxyE, oxyLの不活化とS. coelicolor CH999におけるoxyABCDJKNF + oxyE発現の産物解析により、OxyEは必須ではないが、より効率的な6-methylpretetramid C-4 hydroxylaseとして役立ち、oxytetracycline生合成において重要な役割をすることが示されている。 ここで実際に検出されているのは、いずれも4-hydroxy-6-methylpretetramidではなくその派生体だが、過去に4-hydroxy-6-methylpretetramidが中間体であることがわかっている。 [PMID:18422316](2008)のときにOxyEの機能を同定できなかったことについて、OxyLの強い発現と、競合するshunt glycosylation pathwaysを欠いたせいであると考察している。
- oxyF otcY2-5 (Oxtet_00070, DQ143963 7846-6809, -): C-6 C-methyltransferase. 3.2 modification methylation; EC 2.1.1.-
  note: putative C6-methyltransferase
  PMID 16597959: Engineered biosynthesis of a novel amidated polyketide, using the malonamyl-specific initiation module from the oxytetracycline polyketide synthase. (Appl Environ Microbiol. , 2006) PMID 17631493: Investigation of early tailoring reactions in the oxytetracycline biosynthetic pathway. (J Biol Chem. , 2007) Curator's comment: [PMID:16597959](2006) oxytetracycline gene clusterのシークエンス、配列解析。 resistance genes otrAとotrBの間に全21genesを同定。 わかりやすくするため、gene namesがotc → oxyに変更され、振り直されている。 oxyF (otcY2-5): Methyltransferase oxy clusterにはSAM-dependent-methyltransferaseが2つ(OxyF and OxyT)コードされる。 OxyFは、pretetramid → 6-methyl-pretetramid へのC-6 メチル化が推定的に割り当てられている。 機能確認はされていない。 --- [PMID:17631493](2007) 異種性に6-methylpretetramidを産出するために要求されるoxytetracycline生合成経路由来酵素の最小セットを同定している。 OxyF and OxyTのうちどちらがC-6 メチル化を担うのかを同定するため、pWJ83(oxyABCDJKN)にoxyT or oxyFを加えたplasmidを構築し、CH999で異種性発現、産物解析。 この結果から、OxyFがC-6 メチル化を担うことが示された(実際に検出しているのは精製過程で酸化されたと考えられる物質で、6-methylpretetramidではない)。また、3環化合物の収量が変わらないことから、この反応は4環骨格で発生し、3環骨格ではできない。 他の芳香族PKSsとoxyFの組み合わせでは新規代謝産物は得られず、自然基質pretetramidに対して高い特異性を持つ。
- oxyH/oxyG otcY2-3/otcY2-4 (Oxtet_00080, DQ143963 9833-7899, -): putative ligase/putative oxidoreductase. 5.1 general function
  note: putative oxygenase
  PMID 16597959: Engineered biosynthesis of a novel amidated polyketide, using the malonamyl-specific initiation module from the oxytetracycline polyketide synthase. (Appl Environ Microbiol. , 2006) PMID 18422316: Identifying the minimal enzymes required for anhydrotetracycline biosynthesis. (J Am Chem Soc. , 2008) Curator's comment: [PMID:16597959](2006) oxytetracycline gene clusterのシークエンス、配列解析。 resistance genes otrAとotrBの間に全21genesを同定。 わかりやすくするため、gene namesがotc → oxyに変更され、振り直されている。 oxyH (otcY2-3): Acyl-CoA ligase oxyG (otcY2-4): Oxygenase oxyGの上流にあるoxyH にstop codon検出されず。 OxyE, OxyL, OxyG, and OxyS (OtcC)はそれぞれMtmOI, MtmOII, MtmOIII, and MtmOIVにとても似ているので、oxy and mtm gene clustersは進化的に近く関係する。 OxyGは小さな(11-kDa)quinone-forming oxygenaseであり、tetracenomycin gene cluster由来ElmH に相同である。したがっておそらく、4-keto-anhydrotetracycline(ATC)のring Aでのquinone形成に関連する。 OxyHについては詳細記載なし。 --- [PMID:18422316](2008) 完全に機能的なring Aを含む最初の中間体anhydrotetracycline (ATC)の生合成に必要な最小酵素セットの同定と再構築。 in vivo and in vitro approachesを組み合わせて、6-methylpretetramid → ATC への変換に必要なのはOxyL, OxyQ, OxyTであることを確認した。 中間体6-methylpretetramid → ATC の変換にoxygenase候補OxyG, OxyE, or OxyRがあってもなくても、その産物特性と収量に影響なし。 Related Reference ACC P41636 PmId PMID 9008388: Molecular cloning of 4-coumarate:coenzyme A ligase in loblolly pine and the roles of this enzyme in the biosynthesis of lignin in compression wood. (Plant Physiol. , 1997) Curator's comment: >for N-terminal OxyH Blast 381st, id31%, 2e-49 Pinus taeda(テーダマツ)_4CL 4-coumarate--CoA ligase(EC 6.2.1.1
- oxyI otcY2-2 (Oxtet_00090, DQ143963 10324-9872, -): hypothetical protein. 5.4 hypothetical protein
  note: putative fourth ring cyclase; similar to MtmX from the mithramycin PKS
  PMID 16597959: Engineered biosynthesis of a novel amidated polyketide, using the malonamyl-specific initiation module from the oxytetracycline polyketide synthase. (Appl Environ Microbiol. , 2006) PMID 17631493: Investigation of early tailoring reactions in the oxytetracycline biosynthetic pathway. (J Biol Chem. , 2007) Curator's comment: [PMID:16597959](2006) oxytetracycline gene clusterのシークエンス、配列解析。 resistance genes otrAとotrBの間に全21genesを同定。 わかりやすくするため、gene namesがotc → oxyに変更され、振り直されている。 oxyI (otcY2-2): Cyclase MtmXと相同なsmall proteinで、A ring(4th ring)形成をたぶん触媒すると述べられている。 機能解析はされていない。 --- [PMID:17631493](2007) 異種性に6-methylpretetramidを産出するために要求されるoxytetracycline生合成経路由来酵素の最小セットを同定している。 CH999株でamidated decaketide tetracycline骨格を産生するにはOxyABCDJで必要十分であることがわかっている。これに2つのcyclase genes (oxyK and oxyN)を追加したplasmidにすると4環化合物が蓄積された。よって、tetracyclineの4環すべての環化に必要なのはOxyK and OxyNのみ。 pWJ83(oxyABCDJKN)またはpWJ90(oxyABCDJKNI )の発現産物の特性は同じなので、OxyI は明らかなcyclase機能を持たない。 Related Reference ACC Q9ZAT9 NITE Adria_00050 PmId PMID 9864344: Doxorubicin overproduction in Streptomyces peucetius: cloning and characterization of the dnrU ketoreductase and dnrV genes and the doxA cytochrome P-450 hydroxylase gene. (J Bacteriol. , 1999) PMID 10631513: A two-plasmid system for the glycosylation of polyketide antibiotics: bioconversion of epsilon-rhodomycinone to rhodomycin D. (Chem Biol. , 1999) Curator's comment: Blast 16th, id46%, 6e-24, N末50aaほど余る Streptomyces peucetius_dpsH(dnmW) Daunorubicin biosynthesis enzyme [
- oxyJ otcY2-1 (Oxtet_00100, DQ143963 10593-11384, +): polyketide C-9 ketoreductase. 3.3 modification reduction
  note: C9 ketoreductase
  PMID 16597959: Engineered biosynthesis of a novel amidated polyketide, using the malonamyl-specific initiation module from the oxytetracycline polyketide synthase. (Appl Environ Microbiol. , 2006) Curator's comment: oxytetracycline gene clusterのシークエンス、配列解析。 resistance genes otrAとotrBの間に全21genesを同定。 わかりやすくするため、gene namesがotc → oxyに変更され、振り直されている。 oxyJ (otcY2-1): C-9 ketoreductase oxyJ を含んだplasmidを異種性発現すると、C-9が還元された産物が得られた。 また、oxyJ がactIII KRによって置換されても、産物の収量や選択性に変化がなかった。 よって、OxyJ は位置特異的なC-9 ketoreductaseである。
- oxyK otcD1 (Oxtet_00110, DQ143963 11443-12396, +): cyclase/dehydratase. 1st ring; 3.4 other modification
  note: putative aromatase; similar to OtcD1 of GenBank Accession Number AAD10031
  PMID 16597959: Engineered biosynthesis of a novel amidated polyketide, using the malonamyl-specific initiation module from the oxytetracycline polyketide synthase. (Appl Environ Microbiol. , 2006) PMID 17125237: Heterologous biosynthesis of amidated polyketides with novel cyclization regioselectivity from oxytetracycline polyketide synthase. (J Nat Prod. , 2006) PMID 17631493: Investigation of early tailoring reactions in the oxytetracycline biosynthetic pathway. (J Biol Chem. , 2007) Curator's comment: [PMID:16597959](2006) oxytetracycline gene clusterのシークエンス、配列解析。 resistance genes otrAとotrBの間に全21genesを同定。 わかりやすくするため、gene namesがotc → oxyに変更され、振り直されている。 oxyK (otcD1): Aromatase OtcD1配列を訂正して、C末を60bp延長している。 --- [PMID:17125237](2006) S. coelicolor strain CH999でのoxyABCDKの発現は、C-7/C-12環化産物を産出しなかったので、bifunctional aromatase/cyclase OxyKはC-9還元骨格を必要とする。 OxyJの同時発現で、OxyKは還元polyketideのC-7/C-12環化を方向づけた。(unpublished data) --- [PMID:17631493](2007) 異種性に6-methylpretetramidを産出するために要求されるoxytetracycline生合成経路由来酵素の最小セットを同定している。 CH999株でamidated decaketide tetracycline骨格を産生するにはOxyABCDJで必要十分であることがわかっている。これに2つのcyclase genes (oxyK and oxyN)を追加したplasmidにすると4環化合物が蓄積された。よって、tetracyclineの4環すべての環化に必要なのはOxyK and OxyNのみ。 Related Reference ACC Q9ZG83 PmId Curator's comment: Blast 2nd, id100%, 1e-168 Streptomyces rimosus_otcD1 Cyclase/aromatase OtcD1は317aaと予測され、didomain構造を持つ。 配列解析から、otcD1の遺伝子産物はpolyketide骨格の閉環に関連するbifunctional cyclase/aromataseとして機能すると推測。 otcD1破壊mutantは、oxytetracyclineに典型的なcarboxamido基を含むがoxytet
- oxyL otcD2 (Oxtet_00120, DQ143963 12386-14059, +): C-4/C-12a hydroxylase. 3.1 modification hydroxylation
  note: putative oxygenase
  PMID 16597959: Engineered biosynthesis of a novel amidated polyketide, using the malonamyl-specific initiation module from the oxytetracycline polyketide synthase. (Appl Environ Microbiol. , 2006) PMID 18422316: Identifying the minimal enzymes required for anhydrotetracycline biosynthesis. (J Am Chem Soc. , 2008) Curator's comment: [PMID:16597959](2006) oxytetracycline gene clusterのシークエンス、配列解析。 resistance genes otrAとotrBの間に全21genesを同定。 わかりやすくするため、gene namesがotc → oxyに変更され、振り直されている。 oxyL (otcD2): Oxygenase OxyE, OxyL, OxyG, and OxyS (OtcC)はそれぞれMtmOI, MtmOII, MtmOIII, and MtmOIVにとても似ているので、oxy and mtm gene clustersは進化的に近く関係する。 OxyLは6-methyl-pretetramidを基質として、MtmOII と類似した反応を触媒すると割り当てられている。 -- [PMID:18422316](2008) 完全に機能的なring Aを含む最初の中間体anhydrotetracycline (ATC)の生合成に必要な最小酵素セットの同定と再構築。 in vivo and in vitro approachesを組み合わせて、6-methylpretetramid → ATC への変換に必要なのはOxyL, OxyQ, OxyTであることを確認した。 OxyLはNADPH-dependent dioxygenaseであり、6-methylpretetramid に2つの酸素原子を導入し、不安定な中間体4-keto-ATC をもたらす。 aminotransferase OxyQは4-keto-ATC の還元的アミノ化を触媒し、4-amino-ATC をもたらす。 さらに、N,N-dimethyltransferase OxyTはSAM-dependent様式で、4-amino-ATC → ATC の形成を触媒する。 CH999/pWJ135(OxyABCDJKNF + OxyL)での産物確認では予想された4-keto-ATCが不安定で、分解産物として確認されている。 また、dioxygenation活性をさらに確認するため、E.coliで発現、精製して準備した可溶性のholo-OxyLを6-methylpretetramid, NADPHと反応させ、直ちに上清をHPLC/MS解析したところ、4-keto-ATCのものと一致する質量の極性化合物へと変換された。 このin vivoとin vitroの結果から、OxyLは6-methylpretetramidをC-12a と C-4の両方でhydroxylateするNADPH-dependent dioxygenaseであると強く示される。おそらくmonooxygenase-monooxygen
- oxyM otcD3 (Oxtet_00130, DQ143963 14077-14835, +): putative oxidoreductase. 5.1 general function
  note: putative ketoreductase
  PMID 16597959: Engineered biosynthesis of a novel amidated polyketide, using the malonamyl-specific initiation module from the oxytetracycline polyketide synthase. (Appl Environ Microbiol. , 2006) Curator's comment: oxytetracycline gene clusterのシークエンス、配列解析。 resistance genes otrAとotrBの間に全21genesを同定。 わかりやすくするため、gene namesがotc → oxyに変更され、振り直されている。 oxyM (otcD3): Ketoreductase NADPH-dependent ketoreductasesをコードする。 oxy clusterにおけるOxyMの特異的な役割はわかっていない。 Related Reference ACC P95727 PmId PMID 1597409: Purification and characterization of a novel enoyl coenzyme A reductase from Streptomyces collinus. (J Bacteriol. , 1992) PMID 8955309: Cloning and characterization of the gene encoding 1-cyclohexenylcarbonyl coenzyme A reductase from Streptomyces collinus. (J Bacteriol. , 1996) PMID 10973220: Identification of a cyclohexylcarbonyl CoA biosynthetic gene cluster and application in the production of doramectin. (Nat Biotechnol. , 2000) Curator's comment: Blast 67th, id38%, 2e-26 Streptomyces collinus_chcA 1-cyclohexenylcarbonyl CoA reductase --- [PMID: 1597409](1992) 酵素を分離して活性測定。 --- [PMID: 8955309](1996) E.coliで異種性発現したS. collinus chcAを分離して活性測定。 vitroでcyclohexanecarboxylic acidの形成に関与する3つの還元ステップを触媒する。 S. collinus chcA deletion mutantは、ChcA activityと、cyclohexanecarboxylic acid または ansatrieninを合成する能力を失った。 --- [PMID: 10973220](2000) abstract S. collinusのansatrienin生合成gene clusterにおける5つのputative CHC-CoA生合成遺伝子を同定。
- oxyN otcD4 (Oxtet_00140, DQ143963 14855-15628, +): cyclase. 2nd and 3rd ring; 3.4 other modification
  note: putative second ring cyclase
  PMID 16597959: Engineered biosynthesis of a novel amidated polyketide, using the malonamyl-specific initiation module from the oxytetracycline polyketide synthase. (Appl Environ Microbiol. , 2006) PMID 17631493: Investigation of early tailoring reactions in the oxytetracycline biosynthetic pathway. (J Biol Chem. , 2007) Curator's comment: [PMID:16597959](2006) oxytetracycline gene clusterのシークエンス、配列解析。 resistance genes otrAとotrBの間に全21genesを同定。 わかりやすくするため、gene namesがotc → oxyに変更され、振り直されている。 oxyN (otcD4): Cyclase DpsYのようなsecond-ring cyclasesに強い配列類似性を示すので、C-5 carbonyl と acidic C-14 methylene の間のaldol縮合をおそらく触媒する。 --- [PMID:17631493](2007) 異種性に6-methylpretetramidを産出するために要求されるoxytetracycline生合成経路由来酵素の最小セットを同定している。 CH999株でamidated decaketide tetracycline骨格を産生するにはOxyABCDJで必要十分であることがわかっている。これに2つのcyclase genes (oxyK and oxyN)を追加したplasmidにすると4環化合物が蓄積された。よって、tetracyclineの4環すべての環化に必要なのはOxyK and OxyNのみ。 Related Reference ACC Q9L4U2 NITE Acla_00250 PmId PMID 12715874: Studies on a second and third ring cyclization in anthracycline biosynthesis. (J Antibiot (Tokyo). , 2003) Curator's comment: Blast 7th, id68%, 2e-95 Streptomyces galilaeus_aknW Putative cyclase 異種性遺伝子発現によるanthracycline生合成での2nd and 3rd ring cyclizationの研究に焦点を合わせた論文。 cyclase gene_dpsYにpoint mutationがあるanthracycline非産生Streptomyces peucetius mutant D2は、putative cyclase gene S. galilaeus_aknWまたはS. nogalater_snoaMを含んだplasmidで相補され、daunomycinsを産生した。
- oxyO otcD5 (Oxtet_00150, DQ143963 15734-16795, +): hypothetical protein. 5.4 hypothetical protein
  PMID 16597959: Engineered biosynthesis of a novel amidated polyketide, using the malonamyl-specific initiation module from the oxytetracycline polyketide synthase. (Appl Environ Microbiol. , 2006) Curator's comment: oxytetracycline gene clusterのシークエンス、配列解析。 resistance genes otrAとotrBの間に全21genesを同定。 わかりやすくするため、gene namesがotc → oxyに変更され、振り直されている。 oxyO (otcD5): Unknown 詳細記載なし。
- oxyP otcX3 (Oxtet_00160, DQ143963 17835-16813, -): acyl-ACP thioesterase. type II thioesterase non-acetate starter unit; 1.4 Other
  note: acyltransferase
  PMID 16597959: Engineered biosynthesis of a novel amidated polyketide, using the malonamyl-specific initiation module from the oxytetracycline polyketide synthase. (Appl Environ Microbiol. , 2006) PMID 21622525: Genetic characterization of enzymes involved in the priming steps of oxytetracycline biosynthesis in Streptomyces rimosus. (Microbiology. , 2011) Curator's comment: [PMID:16597959](2006) oxytetracycline gene clusterのシークエンス、配列解析。 resistance genes otrAとotrBの間に全21genesを同定。 わかりやすくするため、gene namesがotc → oxyに変更され、振り直されている。 oxyP (otcX3): Acyltransferase ZhuC, FrnKのようなacetyl-ACP thiolasesに高い配列相同性があるので、malonamyl starter unitによる正しい鎖伸長を確実にするためにoxytetracycline生合成でも類似した役割をするかもしれない。 --- [PMID:21622525](2011) OxyPの不活化でmalonamate-primed oxytetracycline生合成はなくならないが、acetate-primed 2-acetyl-2-decarboxyamido-oxytetracyclineの比率が有意に増加する。よって、OxyP は競合するacetate priming starter unitsの加水分解を介してamide-priming過程の忠実度を維持する。 Related Reference ACC Q9F6D9 NITE R1128_00030 PmId PMID 15260498: The acyltransferase homologue from the initiation module of the R1128 polyketide synthase is an acyl-ACP thioesterase that edits acetyl primer units. (Biochemistry. , 2004) Curator's comment: Blast 15th, id51%, 6e-64 Streptomyces sp. R1128_zhuC Acyl transferase tcm minimal PKS genesとの発現でZhuCの役割を確認。 tcm minimal PKSは非acetateなacyl基で直接primeされることができる。 ZhuCがあるとacetate-primed decaketides合成がなくなり、hexanoyl-primed octaketides合成のみになる。 ZhuCは、hexanoyl- and octanoyl-ACPより100倍よい特異性をacetyl- and propionyl-ACPに持つ。 ZhuCはacyl-ZhuG から holo
- oxyQ otcX2 (Oxtet_00170, DQ143963 18911-17832, -): C-4 aminotransferase. 3.4 other modification; EC 2.6.1.-
  note: putative aminotransferase
  PMID 16597959: Engineered biosynthesis of a novel amidated polyketide, using the malonamyl-specific initiation module from the oxytetracycline polyketide synthase. (Appl Environ Microbiol. , 2006) PMID 18422316: Identifying the minimal enzymes required for anhydrotetracycline biosynthesis. (J Am Chem Soc. , 2008) Curator's comment: [PMID:16597959](2006) oxytetracycline gene clusterのシークエンス、配列解析。 resistance genes otrAとotrBの間に全21genesを同定。 わかりやすくするため、gene namesがotc → oxyに変更され、振り直されている。 oxyQ (otcX2): Aminotransferase アミノ酸代謝に関連するaspartate/tyrosine/aromatic aminotransferasesに相同であることから、pyridoxal 5'-phosphateをcofactorとして4-keto-ATCのC-4にアミノ基転移する酵素のようだ。 --- [PMID:18422316](2008) 完全に機能的なring Aを含む最初の中間体anhydrotetracycline (ATC)の生合成に必要な最小酵素セットの同定と再構築。 in vivo and in vitro approachesを組み合わせて、6-methylpretetramid → ATC への変換に必要なのはOxyL, OxyQ, OxyTであることを確認した。 OxyLはNADPH-dependent dioxygenaseであり、6-methylpretetramid に2つの酸素原子を導入し、不安定な中間体4-keto-ATC をもたらす。 aminotransferase OxyQは4-keto-ATC の還元的アミノ化を触媒し、4-amino-ATC をもたらす。 さらに、N,N-dimethyltransferase OxyTはSAM-dependent様式で、4-amino-ATC → ATC の形成を触媒する。 CH999/pWJ135(OxyABCDJKNF + OxyL)で、4-keto-ATCの分解産物を確認。 CH999/pWJ209(OxyABCDJKNF + OxyL + OxyQ)では、4-amino ATCを蓄積。 よってOxyQはreductive transaminaseであると確認された。
- oxyR otcX1 (Oxtet_00180, DQ143963 19336-18908, -): pyridoxamine 5'-phosphate oxidase-like FMN-binding domain protein. 5.2 function unknown
  note: putative PNP-oxidase
  PMID 16597959: Engineered biosynthesis of a novel amidated polyketide, using the malonamyl-specific initiation module from the oxytetracycline polyketide synthase. (Appl Environ Microbiol. , 2006) PMID 18422316: Identifying the minimal enzymes required for anhydrotetracycline biosynthesis. (J Am Chem Soc. , 2008) Curator's comment: [PMID:16597959](2006) oxytetracycline gene clusterのシークエンス、配列解析。 resistance genes otrAとotrBの間に全21genesを同定。 わかりやすくするため、gene namesがotc → oxyに変更され、振り直されている。 oxyR (otcX1): PNP-oxidase putative pyridoxamine 5'-phosphate(PMP) oxidase OxyRは、cofactorとしてpyridoxal 5'-phosphate (PLP)を使うaminotransferase OxyQと一緒に翻訳される。 相同なActVA-ORF2はactinorhodin生合成に関連した機能不明な酵素である。 tableではPNP-、本文ではPMP-oxidaseとなっているが同じ酵素(EC 1.4.3.5)を表している。 --- [PMID:18422316](2008) 完全に機能的なring Aを含む最初の中間体anhydrotetracycline (ATC)の生合成に必要な最小酵素セットの同定と再構築。 中間体6-methylpretetramid → ATC の変換にoxygenase候補OxyG, OxyE, or OxyRがあってもなくても、その産物特性と収量に影響なし。 Family/Domain FD IPR011576 Curator's comment: [IPR011576] Pyridoxamine 5'-phosphate oxidase-like, FMN-binding domain (Domain) function; pyridoxamine-phosphate oxidase activity, FMN binding
- oxyS otcC (Oxtet_00190, DQ143963 19492-21003, +): putative C-6 hydroxylase. 3.1 modification hydroxylation
  note: oxygenase; similar to OtcC of GenBank Accession Number AAX48941
  PMID 16597959: Engineered biosynthesis of a novel amidated polyketide, using the malonamyl-specific initiation module from the oxytetracycline polyketide synthase. (Appl Environ Microbiol. , 2006) Curator's comment: oxytetracycline gene clusterのシークエンス、配列解析。 resistance genes otrAとotrBの間に全21genesを同定。 わかりやすくするため、gene namesがotc → oxyに変更され、振り直されている。 oxyS (otcC): Oxygenase OxyE, OxyL, OxyG, and OxyS (OtcC)はそれぞれMtmOI, MtmOII, MtmOIII, and MtmOIVにとても似ているので、oxy and mtm gene clustersは進化的に近く関係する。 既にOtcCとしてanhydrotetracycline oxygenaseであると同定されている。 Related Reference ACC Q58PK7 PmId PMID 16148009: Ablation of the otcC gene encoding a post-polyketide hydroxylase from the oxytetracyline biosynthetic pathway in Streptomyces rimosus results in novel polyketides with altered chain length. (J Biol Chem. , 2005) Curator's comment: Blast 2nd, id99%, 0.0 Streptomyces rimosus_otcC Anhydrotetracycline oxygenase otcC 遺伝子がpolyketide backboneの生合成後、anthracycline structureのC-6位をhydroxyl化するanhydrotetracycline oxygenase をエンコードしていること、また、otcC破壊株では新規のC-17 polyketide が生じることから、otcC遺伝子産物が無いことによりOxytetracycline (OTC)の“minimal”polyketide synthaseに影響を及ぼすことが示されている。 S. rimosus R6-500使用。
- oxyT otcZ (Oxtet_00200, DQ143963 21064-22098, +): SAM-dependent N,N-dimethyltransferase. 3.2 modification methylation; EC 2.1.1.-
  note: putative N-methyltransferase
  PMID 16597959: Engineered biosynthesis of a novel amidated polyketide, using the malonamyl-specific initiation module from the oxytetracycline polyketide synthase. (Appl Environ Microbiol. , 2006) PMID 18422316: Identifying the minimal enzymes required for anhydrotetracycline biosynthesis. (J Am Chem Soc. , 2008) Curator's comment: [PMID:16597959](2006) oxytetracycline gene clusterのシークエンス、配列解析。 resistance genes otrAとotrBの間に全21genesを同定。 わかりやすくするため、gene namesがotc → oxyに変更され、振り直されている。 oxyT (otcZ): N-Methyltransferase OxyTはS-adenosylmethionine (SAM)-dependent methyltransferasesをコードする。 O-methyltransferasesに高い配列類似性あり。 OxyQ, OxyR, and OxyS (OtcC)と同時転写される。 4-amino-ATCにある遊離アミンをdimethylationしてATCをもたらすと推定的に割り当てられている。 --- [PMID:18422316](2008) 完全に機能的なring Aを含む最初の中間体anhydrotetracycline (ATC)の生合成に必要な最小酵素セットの同定と再構築。 in vivo and in vitro approachesを組み合わせて、6-methylpretetramid → ATC への変換に必要なのはOxyL, OxyQ, OxyTであることを確認した。 OxyLはNADPH-dependent dioxygenaseであり、6-methylpretetramid に2つの酸素原子を導入し、不安定な中間体4-keto-ATC をもたらす。 aminotransferase OxyQは4-keto-ATC の還元的アミノ化を触媒し、4-amino-ATC をもたらす。 さらに、N,N-dimethyltransferase OxyTはSAM-dependent様式で、4-amino-ATC → ATC の形成を触媒する。 E.coli発現、精製して得たOxyTを用いて、4-amino ATCを基質としてSAMと共に反応させたところ、短時間(10min)ではmonomethylated compoundを、長時間(10h)ではATCが検出された。 よって、OxyTは基質として芳香族polyketide aglyconeを使う初めてのN,N-dimethyltransferaseである。 SAMがないとどちらの化合物も形成されなかったので、SAMが必須のmethyl donorである。
- otrA (Oxtet_00210, DQ143963 22257-24248, +): putative oxytetracycline resistance protein. 4.4 resistance